Complex: SNARE complex (Stx1a, Snap25, Vamp2)
Species: Rattus norvegicus
Database: CORUM
Description: SNARE (N-ethylmaleimide-sensitive factor attachment protein receptor) complexes are responsible for membrane fusion in the secretory pathway.
Functions: vesicle fusion; synaptic vesicle transport; synaptic vesicle exocytosis
Purification: x-ray crystallography
Reference: PMID 9759724

Subunits (3):
- Snap25 (synaptosome associated protein 25): Synaptosomal-associated protein 25
- Vamp2 (vesicle-associated membrane protein 2): Vesicle-associated membrane protein 2
- Stx1a (syntaxin 1A): Syntaxin-1A
